MNXR177164: RXN-8301.c

Reaction: 1-(9Z,12Z,15Z)-octadecatrienoyl-2-(7Z,10Z,13Z)-hexadecatrienoyl-3-O-(beta-D-galactosyl)-sn-glycerol (MNXM62079) = 1-(9Z,12Z-octadecadienoyl)-2-(7Z,10Z,13Z-hexadecatrienoyl)-3-beta-D-galactosyl-sn-glycerol (MNXM7976)
Not balanced or not checked.
Compounds:
- 1-(9Z,12Z,15Z)-octadecatrienoyl-2-(7Z,10Z,13Z)-hexadecatrienoyl-3-O-(beta-D-galactosyl)-sn-glycerol (MNXM62079; chebi:90552), C43H70O10, charge 0, SMILES CC/C=C\C/C=C\C/C=C\CCCCCCCC(=O)OC[C@H](CO[C@@H]1O[C@H](CO)[C@H](O)[C@H](O)[C@H]1O)OC(=O)CCCCC/C=C\C/C=C\C/C=C\CC
- 1-(9Z,12Z-octadecadienoyl)-2-(7Z,10Z,13Z-hexadecatrienoyl)-3-beta-D-galactosyl-sn-glycerol (MNXM7976; slm:000500534), C43H72O10, charge 0, SMILES CC/C=C\C/C=C\C/C=C\CCCCCC(=O)O[C@H](COC(=O)CCCCCCC/C=C\C/C=C\CCCCC)CO[C@@H]1O[C@H](CO)[C@H](O)[C@H](O)[C@H]1O
EC numbers: 1.14.99.-

The same reaction in each source database:
- ModelSEED rxn24775 (RXN-8301.c): 1-(9Z,12Z-octadecadienoyl)-2-(7Z,10Z,13Z-hexadecatrienoyl)-3-O-beta-D-galactosyl-sn-glycerol = 2 H+ + 1-(9Z,12Z,15Z-octadecatrienoyl)-2-(7Z,10Z,13Z-hexadecatrienoyl)-3-O-beta-D-galactosyl-sn-glycerol
- ModelSEED rxn24776 (RXN-8301.d): 1-(9Z,12Z-octadecadienoyl)-2-(7Z,10Z,13Z-hexadecatrienoyl)-3-O-beta-D-galactosyl-sn-glycerol = 2 H+ + 1-(9Z,12Z,15Z-octadecatrienoyl)-2-(7Z,10Z,13Z-hexadecatrienoyl)-3-O-beta-D-galactosyl-sn-glycerol
- ModelSEED rxn32342 (RXN-8301; rxn1335_r): 1-(9Z,12Z-octadecadienoyl)-2-(7Z,10Z,13Z-hexadecatrienoyl)-3-O-beta-D-galactosyl-sn-glycerol = 2 H+ + 1-(9Z,12Z,15Z-octadecatrienoyl)-2-(7Z,10Z,13Z-hexadecatrienoyl)-3-O-beta-D-galactosyl-sn-glycerol
